Source: MetaCyc pathway diagram

Processes:
1. H+ + paspaline + 4 NADPH + 4 O2 => 4 NADP+ + H+ + β-10-hydroxy-12-demethyl-11,12-dehydropaspaline + 5 H2O + formate
   catalysed by: AtmP; PaxP
2. β-10-hydroxy-12-demethyl-11,12-dehydropaspaline + O2 + NADPH + H+ => 2 H2O + 13-desoxypaxilline + NADP+
   catalysed by: PaxP; AtmP
3. O2 + H+ + 13-desoxypaxilline + NADPH => H2O + paxilline + NADP+
   catalysed by: PaxQ
4. paxilline + 2 DMAPP => 21,22-diprenylpaxilline + 2 diphosphate
   catalysed by: PaxD (inhibited by Zn2+, Cu2+, Co2+)

Pathway name: paxilline and diprenylpaxilline biosynthesis

Identifier: PWY-7493
